Subunit: HLA-DPB1
Organism: Homo sapiens

Complexes listed under this subunit:
Class II MHC: HLA-DPB1, HLA-DMA [SIGNOR]